Target: MYZAP
Organism: Homo sapiens
Identifier: P0CAP1
Protein name: Myocardial zonula adherens protein

Regulation collected from pathway and interaction resources:
1. Signalling regulators without a cited paper, each activates MYZAP: BTG2, GTF2F1, LBR, MYC, RBL2, TGFB1 [Wang]
2. Signalling regulators without a cited paper, each inhibits MYZAP: GADD45G [Wang]
3. Binding partners, no direction known: DYNLL1 [IntAct, Lit-BM-17; PMID 20412299]

Intercellular roles and location: intracellular, plasma membrane